MNXR194259: reaction in the MetaNetX namespace

Reaction: FADH2 + (3-chloro-2,4,6-trihydroxyphenyl)hexan-1-one + 3 H(+) + O2 + chloride = FAD + (3,5-dichloro-2,4,6-trihydroxyphenyl)hexan-1-one + 2 H2O
Mass and charge balanced.
Compounds:
- FADH2 (MNXM1105762; chebi:58307), C27H33N9O15P2, charge -2, SMILES CC1=CC2=C(C=C1C)N(C[C@H](O)[C@H](O)[C@H](O)COP(=O)([O-])OP(=O)([O-])OC[C@H]1O[C@@H](N3C=NC4=C3N=CN=C4N)[C@H](O)[C@@H]1O)C1=C(N2)C(=O)NC(=O)N1
- (3-chloro-2,4,6-trihydroxyphenyl)hexan-1-one (MNXM165449; chebi:152555), C12H14ClO4, charge -1, SMILES CCCCCC(=O)C1=C(O)C(Cl)=C([O-])C=C1O
- H(+) (MNXM1; mnx:PROTON), H, charge 1, SMILES [H+]
- O2 (MNXM735438; chebi:15379), O2, charge 0, SMILES O=O
- chloride (MNXM735978; chebi:17996), Cl, charge -1, SMILES [Cl-]
- FAD (MNXM1364149; chebi:57692), C27H33N9O15P2, charge 0, SMILES CC1=CC2=C(C=C1C)N(C[C@H](O)[C@H](O)[C@H](O)COP(=O)(O)OP(=O)(O)OC[C@H]1O[C@@H](N3C=NC4=C3N=CN=C4N)[C@H](O)[C@@H]1O)C1=NC(=O)NC(=O)C1=N2
- (3,5-dichloro-2,4,6-trihydroxyphenyl)hexan-1-one (MNXM162874; chebi:90398), C12H13Cl2O4, charge -1, SMILES CCCCCC(=O)C1=C(O)C(Cl)=C([O-])C(Cl)=C1O
- H2O (WATER; mnx:WATER), H2O, charge 0, SMILES [H]O[H]

The same reaction in each source database:
- Rhea 64360: (3-chloro-2,4,6-trihydroxyphenyl)hexan-1-one + FADH2 + chloride + O2 = (3,5-dichloro-2,4,6-trihydroxyphenyl)hexan-1-one + FAD + 2 H2O
